Causal activity model. Organism: Saccharomyces cerevisiae S288C.

1. methionine adenosyltransferase activity, enabled by SAM2 [GO_REF:0000123, PMID 3316224]; SAM1 [GO_REF:0000123, PMID 3316224]
   water + ATP(4-) + L-methionine zwitterion => diphosphoric acid + hydrogenphosphate + S-adenosyl-L-methionine zwitterion [GO_REF:0000123]
   occurs in: cytosol [GO_REF:0000123]
   part of: S-adenosylmethionine biosynthetic process [GO_REF:0000123]

Gene products: SAM1, SAM2

Model: S-adenosyl-L-methionine biosynthesis